A biosynthetic gene cluster
Organism: Mycobacterium tuberculosis H37Rv (NCBI taxon 83332)
Biosynthetic class: other (lipid metabolite derived from amino acids)
Locus: AL123456.3, positions 2615500-2619500. Evidence linking the locus to the compound: In vitro expression [doi:10.1016/j.jbc.2023.104924]; Heterologous expression [doi:10.1016/j.jbc.2023.104924]; Knock-out studies [doi:10.1016/j.jbc.2023.104924]
Annotation: completeness unknown, quality questionable.

References: doi:10.1016/j.jbc.2023.104924

This cluster makes C12:0-tyrazolone (MIBiG BGC0003357).

Compounds
- C12:0-tyrazolone: C21H29NO4, 359.2097 Da; SMILES CCCCCCCCCCCC(=O)NC(Cc1ccc(O)cc1)C(=O)O; structure evidence: MS/MS [doi:10.1016/j.jbc.2023.104924]